EC 7.6.2.1: P-type phospholipid transporter (BRENDA) (part 9 of 9)
Reaction: ATP + H2O + phospholipid [side 1] = ADP + phosphate + phospholipid [side 2]

Names used (continued):
- LdRos3 (beta-subunit of LdMT); Leishmania donovani [Perez-Victoria 2006]
- lipid flippase; Escherichia coli [Eckford 2010]
- LMT translocase; Leishmania sp. [Perandres-Lopez 2018]
- M5-DLO flippase; Saccharomyces cerevisiae, Rattus norvegicus [Sanyal 2008, Sanyal 2009]
- Man5GlcNAc2-PP-dolichol flippase; Saccharomyces cerevisiae [Sanyal 2008]
- MDR3 P-glycoprotein; Homo sapiens [Morita 2007]
- miltefosine transporter; Leishmania donovani, Leishmania sp. [Perez-Victoria 2006, Perandres-Lopez 2018]
- MsbA; Escherichia coli [Eckford 2010]
- multidrug resistance 3 P-glycoprotein; Homo sapiens [Morita 2007]
- MurJ; Escherichia coli [Ruiz 2008]
- MviN; Escherichia coli [Ruiz 2008]
- Neo1p; Saccharomyces cerevisiae [Devaux 2006, Yamamoto 2017, Yamagami 2015]
- Neo1p (isoform); Saccharomyces cerevisiae [Poulsen 2008]
- P type aminophospholipid transporter; Caenorhabditis elegans [Zuellig 2007]
- P-glycoprotein; Mesocricetus auratus, Homo sapiens [Romsicki 2001, Masuda 2008, Barta 2008]
- P-glycoprotein (functions as an ATP-powered multidrug efflux pump for amphipathic molecules); Cricetulus griseus [Eckford 2008]
- P-gp; Homo sapiens [Masuda 2008, Barta 2008]
- P4 ATPase ALA1; Arabidopsis thaliana [Lopez-Marques 2012]
- P4-ATPase; Saccharomyces cerevisiae, Mus musculus, Homo sapiens, Bos taurus, Leishmania sp. [Riekhof 2009, Muthusamy 2009, Coleman 2009, Baldridge 2012, Perandres-Lopez 2018, Roland 2016a, Takada 2018, Vestergaard 2015, Yamamoto 2017, Takatsu 2015, Tanaka 2016, Chalat 2017]
- P4-ATPase (type IV P-type ATPase); Homo sapiens [Takatsu 2011]
- P4-type ATPase; Mus musculus [Siggs 2011]
- PC-flippase; Homo sapiens [Takada 2018]
- peptidoglycan lipid II flippase; Escherichia coli [Ruiz 2008]
- phosphatidylserine flippase; Saccharomyces cerevisiae, Mus musculus, Homo sapiens, Bos taurus [Chen 2006, Coleman 2009, Chalat 2017]
- phosphatidylserine translocase; Saccharomyces cerevisiae [Chen 2006]
- phosphatidylserine translocase/ATPase; Homo sapiens [Zachowski 1989]
- phospholipid flippase; Saccharomyces cerevisiae, Homo sapiens, Bos taurus, Arabidopsis thaliana, Mus musculus [Takagi 2012, Takatsu 2011, Baldridge 2012, van der Mark 2016, Roland 2016a, Takada 2018, Yamamoto 2017, Tanaka 2016, Chalat 2017, Takatsu 2017, Botella 2016, Yamagami 2015, Roland 2016b, Wang 2018]
- phospholipid scramblase; Caenorhabditis elegans [Wang 2007]
- phospholipid scramblase 1; Homo sapiens [Wyles 2007]
- phospholipid scramblase 3; Homo sapiens [Liu 2008a]
- phospholipid scrambling activity; Homo sapiens [Verhoeven 2006]
- phospholipid translocase; Saccharomyces cerevisiae [Furuta 2007, Liu 2007, Liu 2008b, Takagi 2012]
- phospholipid-translocase; Saccharomyces cerevisiae [Noji 2006]
- phospholipid-transporting ATPase IB; Bos taurus [Vestergaard 2014]
- PL flippase; Saccharomyces cerevisiae [Roland 2016a]
- PL scramblase; Mus musculus, Homo sapiens, Caenorhabditis elegans [Sahu 2007]
- PLS3; Homo sapiens [Liu 2008a]
- PLSCR1; Homo sapiens, Mus musculus [Sahu 2007, Wyles 2007]
- PLSCR2; Homo sapiens [Sahu 2007]
- PLSCR3; Homo sapiens [Sahu 2007]
- PLSCR4; Mus musculus, Homo sapiens [Sahu 2007]
- PS flippase; Mus musculus, Saccharomyces cerevisiae [Paterson 2006, Chen 2006]
- PS translocase; Saccharomyces cerevisiae [Chen 2006]
- PS-flippase; Homo sapiens [Takatsu 2017]
- Saccharomyces cerevisiae (Dnf2); Drs2 Neo1 family ATPase 2 [Sebastian 2012]
- Saccharomyces cerevisiae (Dnf3); Drs2 Neo1 family ATPase 3 [Sebastian 2012]
- Saccharomyces cerevisiae (Drs2); defect in ribosome synthesis 2 [Sebastian 2012]
- Saccharomyces cerevisiae (Neo1); neomycin resistance 1 [Sebastian 2012]
- Saccharomyces cerevisiae (P4-ATPase) [Sebastian 2012]
- Saccharomyces cerevisiae (phospholipid flippase) [Sebastian 2012]
- scramblase; Homo sapiens, Mus musculus, Caenorhabditis elegans, Spinacia oleracea [Wolfs 2005, Devaux 2006, Verhoeven 2006, Sahu 2007, Sahu 2008]
- SCRM-1; Caenorhabditis elegans [Wang 2007]
- sphingomyelin flippase; Saccharomyces cerevisiae [Roland 2016b]
- TAT-1; Caenorhabditis elegans [Zuellig 2007, Nilsson 2011]
- transbilayer amphipath transporter-1; Caenorhabditis elegans [Nilsson 2011]
- type 4 P-type ATPas; Saccharomyces cerevisiae [Yamamoto 2017]
- type II secretion ATPase; Homo sapiens [Camberg 2005]
- type IV P-type ATPase; Saccharomyces cerevisiae, Homo sapiens [Muthusamy 2009, Baldridge 2012, Takatsu 2015, Tanaka 2016]

References:
[Romsicki 2001] Romsicki, Y.; Sharom, F.J. Phospholipid flippase activity of the reconstituted P-glycoprotein multidrug transporter (2001), Biochemistry, 40, 6937-6947.
[Noji 2006] Noji, T.; Yamamoto, T.; Saito, K.; Fujimura-Kamada, K.; Kondo, S.; Tanaka, K. Mutational analysis of the Lem3p-Dnf1p putative phospholipid-translocating P-type ATPase reveals novel regulatory roles for Lem3p and a carboxyl-terminal region of Dnf1p independent of the phospholipid-translocating activity of Dnf1p in yeast (2006), Biochem. Biophys. Res. Commun., 344, 323-331.
[Wolfs 2005] Wolfs, J.L.; Comfurius, P.; Rasmussen, J.T.; Keuren, J.F.; Lindhout, T.; Zwaal, R.F.; Bevers, E.M. Activated scramblase and inhibited aminophospholipid translocase cause phosphatidylserine exposure in a distinct platelet fraction (2005), Cell. Mol. Life Sci., 62, 1514-1525.
[Devaux 2006] Devaux, P.F.; Lopez-MOntero, I.; Bryde, S. Proteins involved in lipid translocation in eukaryotic cells (2006), Chem. Phys. Lipids, 141, 119-132.
[Camberg 2005] Camberg, J.L.; Sandkvist, M. Molecular analysis of the Vibrio cholerae type II secretion ATPase EpsE (2005), J. Bacteriol., 187, 249-256.
[Verhoeven 2006] Verhoeven, A.J.; Hilarius, P.M.; Dekkers, D.W.; Lagerberg, J.W.; de Korte, D. Prolonged storage of red blood cells affects aminophospholipid translocase activity (2006), Vox Sang., 91, 244-251.
[Sahu 2007] Sahu, S.K.; Gummadi, S.N.; Manoj, N.; Aradhyam, G.K. Phospholipid scramblases: an overview (2007), Arch. Biochem. Biophys., 462, 103-114.
[Paterson 2006] Paterson, J.K.; Renkema, K.; Burden, L.; Halleck, M.S.; Schlegel, R.A.; Williamson, P.; Daleke, D.L. Lipid specific activation of the murine P4-ATPase Atp8a1 (ATPase II) (2006), Biochemistry, 45, 5367-5376.
[Liu 2008a] Liu, J.; Epand, R.F.; Durrant, D.; Grossman, D.; Chi, N.W.; Epand, R.M.; Lee, R.M. Role of phospholipid scramblase 3 in the regulation of tumor necrosis factor-alpha-induced apoptosis (2008), Biochemistry, 47, 4518-4529.
[Zuellig 2007] Zuellig, S.; Neukomm, L.J.; Jovanovic, M.; Charette, S.J.; Lyssenko, N.N.; Halleck, M.S.; Reutelingsperger, C.P.; Schlegel, R.A.; Hengartner, M.O. Aminophospholipid translocase TAT-1 promotes phosphatidylserine exposure during C. elegans apoptosis (2007), Curr. Biol., 17, 994-999.
[Morita 2007] Morita, S.Y.; Kobayashi, A.; Takanezawa, Y.; Kioka, N.; Handa, T.; Arai, H.; Matsuo, M.; Ueda, K. Bile salt-dependent efflux of cellular phospholipids mediated by ATP binding cassette protein B4 (2007), Hepatology, 46, 188-199.
[Perez-Victoria 2006] Perez-Victoria, F.J.; Sanchez-Canete, M.P.; Castanys, S.; Gamarro, F. Phospholipid translocation and miltefosine potency require both L. donovani miltefosine transporter and the new protein LdRos3 in Leishmania parasites (2006), J. Biol. Chem., 281, 23766-23775.
[Furuta 2007] Furuta, N.; Fujimura-Kamada, K.; Saito, K.; Yamamoto, T.; Tanaka, K. Endocytic recycling in yeast is regulated by putative phospholipid translocases and the Ypt31p/32p-Rcy1p pathway (2007), Mol. Biol. Cell, 18, 295-312.
[Liu 2007] Liu, K.; Hua, Z.; Nepute, J.A.; Graham, T.R. Yeast P4-ATPases Drs2p and Dnf1p are essential cargos of the NPFXD/Sla1p endocytic pathway (2007), Mol. Biol. Cell, 18, 487-500.
[Liu 2008b] Liu, K.; Surendhran, K.; Nothwehr, S.F.; Graham, T.R. P4-ATPase requirement for AP-1/clathrin function in protein transport from the trans-Golgi network and early endosomes (2008), Mol. Biol. Cell, 19, 3525-3535.
[Wang 2007] Wang, X.; Wang, J.; Gengyo-Ando, K.; Gu, L.; Sun, C.L.; Yang, C.; Shi, Y.; Kobayashi, T.; Shi, Y.; Mitani, S.; Xie, X.S.; Xue, D. C. elegans mitochondrial factor WAH-1 promotes phosphatidylserine externalization in apoptotic cells through phospholipid scramblase SCRM-1 (2007), Nat. Cell Biol., 9, 541-549.
[Wyles 2007] Wyles, J.P.; Wu, Z.; Mirski, S.E.; Cole, S.P. Nuclear interactions of topoisomerase II alpha and beta with phospholipid scramblase 1 (2007), Nucleic Acids Res., 35, 4076-4085.
[Chen 2006] Chen, S.; Wang, J.; Muthusamy, B.; Liu, K.; Zare, S.; Andersen, R.J.; Graham, T.R. Roles for the Drs2p-Cdc50p complex in protein transport and phosphatidylserine asymmetry of the yeast plasma membrane (2006), Traffic, 7, 1503-1517.
[Sahu 2008] Sahu, S.K.; Gummadi, S.N. Flippase activity in proteoliposomes reconstituted with Spinacea oleracea endoplasmic reticulum membrane proteins: evidence of biogenic membrane flippase in plants (2008), Biochemistry, 47, 10481-10490.
[Eckford 2008] Eckford, P.D.; Sharom, F.J. Interaction of the P-glycoprotein multidrug efflux pump with cholesterol: effects on ATPase activity, drug binding and transport (2008), Biochemistry, 47, 13686-13698.
[Sanyal 2008] Sanyal, S.; Frank, C.G.; Menon, A.K. Distinct flippases translocate glycerophospholipids and oligosaccharide diphosphate dolichols across the endoplasmic reticulum (2008), Biochemistry, 47, 7937-7946.
[Riekhof 2009] Riekhof, W.R.; Voelker, D.R. The yeast plasma membrane P4-ATPases are major transporters for lysophospholipids (2009), Biochim. Biophys. Acta, 179, 620-627.
[Poulsen 2008] Poulsen, L.R.; Lopez-Marques, R.L.; Palmgren, M.G. Flippases: still more questions than answers (2008), Cell. Mol. Life Sci., 65, 3119-3125.
[Masuda 2008] Masuda, M.; Nakai, E.; Mizutani, T. Study of oxidized lipids as endogenous substrates of P-gp (ABCB1) (2008), Drug Metab. Lett., 2, 238-244.
[Muthusamy 2009] Muthusamy, B.P.; Raychaudhuri, S.; Natarajan, P.; Abe, F.; Liu, K.; Prinz, W.A.; Graham, T.R. Control of protein and sterol trafficking by antagonistic activities of a P4-ATPase and oxysterol binding protein homologue (2009), Mol. Biol. Cell, 20, 2920-2931.
[Barta 2008] Barta, C.A.; Sachs-Barrable, K.; Feng, F.; Wasan, K.M. Effects of monoglycerides on P-glycoprotein: modulation of the activity and expression in Caco-2 cell monolayers (2008), Mol. Pharm., 5, 863-875.
[Ruiz 2008] Ruiz, N. Bioinformatics identification of MurJ (MviN) as the peptidoglycan lipid II flippase in Escherichia coli (2008), Proc. Natl. Acad. Sci. USA, 105, 15553-15557.
[Sanyal 2009] Sanyal, S.; Menon, A.K. Specific transbilayer translocation of dolichol-linked oligosaccharides by an endoplasmic reticulum flippase (2009), Proc. Natl. Acad. Sci. USA, 106, 767-772.
[Eckford 2010] Eckford, P.D.; Sharom, F.J. The reconstituted Escherichia coli MsbA protein displays lipid flippase activity (2010), Biochem. J., 429, 195-203.
[Coleman 2009] Coleman, J.A.; Kwok, M.C.; Molday, R.S. Localization, purification, and functional reconstitution of the P4-ATPase Atp8a2, a phosphatidylserine flippase in photoreceptor disc membranes (2009), J. Biol. Chem., 284, 32670-32679.
[Takagi 2012] Takagi, K.; Iwamoto, K.; Kobayashi, S.; Horiuchi, H.; Fukuda, R.; Ohta, A. Involvement of Golgi-associated retrograde protein complex in the recycling of the putative Dnf aminophospholipid flippases in yeast (2012), Biochem. Biophys. Res. Commun., 417, 490-494.
[Sebastian 2012] Sebastian, T.T.; Baldridge, R.D.; Xu, P.; Graham, T.R. Phospholipid flippases: Building asymmetric membranes and transport vesicles (2012), Biochim. Biophys. Acta, 1821, 1068-1077.
[Takatsu 2011] Takatsu, H.; Baba, K.; Shima, T.; Umino, H.; Kato, U.; Umeda, M.; Nakayama, K.; Shin, H.W. ATP9B, a P4-ATPase (a putative aminophospholipid translocase), localizes to the trans-Golgi network in a CDC50 protein-independent manner (2011), J. Biol. Chem., 286, 38159-38167.
[Siggs 2011] Siggs, O.M.; Arnold, C.N.; Huber, C.; Pirie, E.; Xia, Y.; Lin, P.; Nemazee, D.; Beutler, B. The P4-type ATPase ATP11C is essential for B lymphopoiesis in adult bone marrow (2011), Nat. Immunol., 12, 434-440.
[Lopez-Marques 2012] Lopez-Marques, R.L.; Poulsen, L.R.; Palmgren, M.G. A putative plant aminophospholipid flippase, the Arabidopsis P4 ATPase ALA1, localizes to the plasma membrane following association with a beta-subunit (2012), PLoS ONE, 7, e33042.
[Baldridge 2012] Baldridge, R.D.; Graham, T.R. Identification of residues defining phospholipid flippase substrate specificity of type IV P-type ATPases (2012), Proc. Natl. Acad. Sci. USA, 109, E290-E298.
[Nilsson 2011] Nilsson, L.; Jonsson, E.; Tuck, S. Caenorhabditis elegans numb inhibits endocytic recycling by binding TAT-1 aminophospholipid translocase (2011), Traffic, 12, 1839-1849.
[Vestergaard 2014] Vestergaard, A.L.; Coleman, J.A.; Lemmin, T.; Mikkelsen, S.A.; Molday, L.L.; Vilsen, B.; Molday, R.S.; Dal Peraro, M.; Andersen, J.P. Critical roles of isoleucine-364 and adjacent residues in a hydrophobic gate control of phospholipid transport by the mammalian P4-ATPase ATP8A2 (2014), Proc. Natl. Acad. Sci. USA, 111, E1334-E1343.
[Perandres-Lopez 2018] Perandres-Lopez, R.; Sanchez-Canete, M.P.; Gamarro, F.; Castanys, S. Functional role of highly conserved residues of the N-terminal tail and first transmembrane segment of a P4-ATPase (2018), Biochem. J., 475, 887-899 .
[van der Mark 2016] van der Mark, V.A.; de Jonge, H.R.; Chang, J.C.; Ho-Mok, K.S.; Duijst, S.; Vidovic, D.; Carlon, M.S.; Oude Elferink, R.P.; Paulusma, C.C. The phospholipid flippase ATP8B1 mediates apical localization of the cystic fibrosis transmembrane regulator (2016), Biochim. Biophys. Acta, 1863, 2280-2288 .
[Roland 2016a] Roland, B.; Graham, T. Decoding P4-ATPase substrate interactions (2016), Crit. Rev. Biochem. Mol. Biol., 51, 513-527 .
[Takada 2018] Takada, N.; Naito, T.; Inoue, T.; Nakayama, K.; Takatsu, H.; Shin, H.W. Phospholipid-flipping activity of P4-ATPase drives membrane curvature (2018), EMBO J., 37, pii: e97705 .
[Vestergaard 2015] Vestergaard, A.L.; Mikkelsen, S.A.; Coleman, J.A.; Molday, R.S.; Vilsen, B.; Andersen, J.P. Specific mutations in mammalian P4-ATPase ATP8A2 catalytic subunit entail differential glycosylation of the accessory CDC50A subunit (2015), FEBS Lett., 589, 3908-3914 .
[Yamamoto 2017] Yamamoto, T.; Fujimura-Kamada, K.; Shioji, E.; Suzuki, R.; Tanaka, K. Cfs1p, a novel membrane protein in the PQ-loop family, is involved in phospholipid flippase functions in yeast (2017), G3 (Bethesda), 7, 179-192 .
[Takatsu 2015] Takatsu, H.; Baba, K.; Shima, T.; Umino, H.; Kato, U.; Umeda, M.; Nakayama, K.; Shin, H. ATP9B, a P4-ATPase (a putative aminophospholipid translocase), localizes to the trans-Golgi network in a CDC50 protein-independent (2015), J. Biol. Chem., 286, 38159-38167 .
[Tanaka 2016] Tanaka, Y.; Ono, N.; Shima, T.; Tanaka, G.; Katoh, Y.; Nakayama, K.; Takatsu, H.; Shin, H.W. The phospholipid flippase ATP9A is required for the recycling pathway from the endosomes to the plasma membrane (2016), Mol. Biol. Cell, 27, 3883-3893 .
[Chalat 2017] Chalat, M.; Moleschi, K.; Molday, R.S. C-terminus of the P4-ATPase ATP8A2 functions in protein folding and regulation of phospholipid flippase activity (2017), Mol. Biol. Cell, 28, 452-462 .
[Takatsu 2017] Takatsu, H.; Takayama, M.; Naito, T.; Takada, N.; Tsumagari, K.; Ishihama, Y.; Nakayama, K.; Shin, H.W. Phospholipid flippase ATP11C is endocytosed and downregulated following Ca2+-mediated protein kinase C activation (2017), Nat. Commun., 8, 1423 .
[Botella 2016] Botella, C.; Sautron, E.; Boudiere, L.; Michaud, M.; Dubots, E.; Yamaryo-Botte, Y.; Albrieux, C.; Marechal, E.; Block, M.A.; Jouhet, J. ALA10, a phospholipid flippase, controls FAD2/FAD3 desaturation of phosphatidylcholine in the ER and affects chloroplast lipid composition in Arabidopsis thaliana (2016), Plant Physiol., 170, 1300-1314 .
[Yamagami 2015] Yamagami, K.; Yamamoto, T.; Sakai, S.; Mioka, T.; Sano, T.; Igarashi, Y.; Tanaka, K. Inositol depletion restores vesicle transport in yeast phospholipid flippase mutants (2015), PLoS ONE, 10, e0120108 .
[Roland 2016b] Roland, B.P.; Graham, T.R. Directed evolution of a sphingomyelin flippase reveals mechanism of substrate backbone discrimination by a P4-ATPase (2016), Proc. Natl. Acad. Sci. USA, 113, E4460-E4466 .
[Wang 2018] Wang, J.; Molday, L.L.; Hii, T.; Coleman, J.A.; Wen, T.; Andersen, J.P.; Molday, R.S. Proteomic analysis and functional characterization of P4-ATPase phospholipid flippases from murine tissues (2018), Sci. Rep., 8, 10795 .
[Zachowski 1989] Zachowski, A.; Henry, J.P.; Devaux, P.F. Control of transmembrane lipid asymmetry in chromaffin granules by an ATP-dependent protein (1989), Nature, 340, 75-76 .